Pathway figure: HIV–tuberculosis-associated immune reconstitution inflammatory syndrome is characterized by Toll-like receptor and inflammasome signalling
Paper: HIV–tuberculosis-associated immune reconstitution inflammatory syndrome is characterized by Toll-like receptor and inflammasome signalling. Rachel P. J. Lai, et al. Nat Commun. 2015;6:8451. PMC4595995, F3
Automatic matches of the figure's words to Homo sapiens gene names (unchecked): TREM1, TOLLIP, MYD88, TRAF1, ECSIT, TAB2, TAB1, NOD2, SIGIRR, ST2, TNF

Caption: The TREM1, TLR and IL-1 signalling pathways are interconnected. Molecules in red were those found to be differentially abundant in the signatures of TB-IRIS patients at week 2 (normalization to median). Molecule activity prediction was performed using Ingenuity Pathway Analysis: molecules in orange were predicted to be upregulated and those in blue predicted to be downregulated.
